Succinyl CoA: 3-Ketoacid CoA Transferase Deficiency
Source: PathBank, through Pathway Commons. Organism: Homo sapiens.
These relations were computed from reaction records, so a cited paper may support only one of the underlying steps.

Relations between its molecules:
- ACAT1 catalyses a step that precedes the step catalysed by ACAT2 [PMID 5725512, 15733928, 17371050]; HMGCS2 [PMID 676035, 3709573, 5725512, 7893153, 11479731, 17371050]; OXCT1 [PMID 10964512, 11756565].
- ACAT2 catalyses a step that precedes the step catalysed by ACAT1 [PMID 5725512, 15733928, 17371050]; HMGCS2 [PMID 1358203, 7893153, 15733928]; OXCT1.
- BDH1 catalyses a step that precedes the step catalysed by OXCT1 [PMID 1639787, 6016620, 8751852, 11756565].
- HMGCL catalyses a step that precedes the step catalysed by ACAT1 [PMID 676035, 8027038, 8440722, 11129331, 17371050, 20167786 and 1 more]; ACAT2 [PMID 8027038, 11108725, 11111079, 15733928]; BDH1 [PMID 1639787, 8027038]; HMGCS2 [PMID 7893153, 8027038, 8440722, 11129331, 11479731]; OXCT1 [PMID 6016620, 8027038, 8440722, 8751852, 10964512, 11129331 and 1 more].
- HMGCS2 catalyses a step that precedes the step catalysed by ACAT1 [PMID 676035, 3709573, 5725512, 7893153, 11479731, 17371050]; ACAT2 [PMID 1358203, 7893153, 15733928]; HMGCL [PMID 7893153, 8027038, 8440722, 11129331, 11479731].
- OXCT1 catalyses a step that precedes the step catalysed by ACAT1 [PMID 3709573, 6016620, 8751852, 10964512, 11756565, 17371050]; ACAT2 [PMID 6016620, 15733928]; BDH1; HMGCS2 [PMID 6016620, 7893153, 8751852, 10964512, 11479731, 11756565].
- Coenzyme A is consumed under control of ACAT1, ACAT2.
- acetoacetic acid is consumed under control of BDH1; OXCT1 [PMID 8751852, 11756565].
- acetoacetyl-CoA is consumed under control of ACAT1, ACAT2, HMGCS2, OXCT1.
- acetyl-CoA is consumed under control of ACAT1, ACAT2, HMGCS2.
- water is consumed under control of HMGCS2.
- Each of succinyl-CoA, succinic acid is consumed under control of OXCT1.
- (3S)-3-hydroxy-3-methylglutaryl-CoA is consumed under control of HMGCL [PMID 8440722, 11111079, 11129331].
- (R)-3-hydroxybutyric acid is consumed under control of BDH1 [PMID 1639787].
- Coenzyme A is used to produce acetyl-CoA.
- acetoacetic acid is used to produce acetoacetyl-CoA, acetone, succinic acid; (R)-3-hydroxybutyric acid [PMID 1639787].
- acetoacetyl-CoA is used to produce (3S)-3-hydroxy-3-methylglutaryl-CoA, Coenzyme A, acetoacetic acid, acetyl-CoA, succinyl-CoA.
- acetyl-CoA is used to produce (3S)-3-hydroxy-3-methylglutaryl-CoA, Coenzyme A, acetoacetyl-CoA.
- water is used to produce (3S)-3-hydroxy-3-methylglutaryl-CoA, Coenzyme A.
- succinyl-CoA is used to produce acetoacetyl-CoA, succinic acid.
- (3S)-3-hydroxy-3-methylglutaryl-CoA is used to produce acetoacetic acid [PMID 8440722]; acetyl-CoA.
- succinic acid is used to produce acetoacetic acid, succinyl-CoA.
- (R)-3-hydroxybutyric acid is used to produce acetoacetic acid [PMID 1639787].
- Each of ACAT1, ACAT2 controls production of Coenzyme A, acetoacetyl-CoA, acetyl-CoA.
- BDH1 controls production of acetoacetic acid [PMID 1639787]; (R)-3-hydroxybutyric acid.
- HMGCL controls production of acetoacetic acid [PMID 8440722]; acetyl-CoA.
- HMGCS2 controls production of Coenzyme A; (3S)-3-hydroxy-3-methylglutaryl-CoA [PMID 1358203, 7893153, 11479731].
- OXCT1 controls production of acetoacetic acid, acetoacetyl-CoA, succinic acid, succinyl-CoA.
- Coenzyme A reacts with acetoacetyl-CoA.
- acetoacetic acid reacts with succinyl-CoA.
- acetoacetyl-CoA reacts with acetyl-CoA, succinic acid, water.
- acetyl-CoA reacts with water.

Genes (6): ACAT1, ACAT2, BDH1, HMGCL, HMGCS2, OXCT1
Small molecules (10): (3S)-3-hydroxy-3-methylglutaryl-CoA; (R)-3-hydroxybutyric acid; Coenzyme A; acetoacetic acid; acetoacetyl-CoA; acetone; acetyl-CoA; succinic acid; succinyl-CoA; water